methacrylic acid
Mus musculus, Comparative Toxicogenomics Database, MeSH C008384

Effects on cell and tissue processes:
- methacrylic acid results in decreased cell death, in Connective Tissue, Cell Line (PMID 20650509)
- methacrylic acid results in decreased DNA synthesis involved in DNA replication, in Connective Tissue, Cell Line (PMID 20650509)
